A KEGG ortholog group

Diseases
- Hereditary spastic paraplegia (H00266)

Functional classification
- KEGG Orthology (KO) > Not Included in Pathway or Brite > Unclassified: metabolism > Enzymes with EC numbers
- Enzymes > 1. Oxidoreductases > 1.14  Acting on paired donors, with incorporation or reduction of molecular oxygen > 1.14.18  With another compound as one donor, and incorporation of one atom of oxygen into the other donor > 1.14.18.6  this ortholog

This ortholog is 4-hydroxysphinganine ceramide fatty acyl 2-hydroxylase.
KEGG ortholog K19703
Symbol: FA2H, SCS7
EC: 1.14.18.6

Genes in model organisms
- Homo sapiens (human): FA2H
- Mus musculus (house mouse): Fa2h
- Drosophila melanogaster (fruit fly): Fa2h
- Caenorhabditis elegans (nematode): fath-1
- Saccharomyces cerevisiae (budding yeast): SCS7
- Rattus norvegicus (rat): Fa2h
- Danio rerio (zebrafish): fa2h
- Schizosaccharomyces pombe (fission yeast): scs7

References
- Eckhardt M et al. A mammalian fatty acid hydroxylase responsible for the formation of alpha-hydroxylated galactosylceramide in myelin. Biochem J 388:245-54 (2005) doi:10.1042/BJ20041451
- Dunn TM et al. Synthesis of monohydroxylated inositolphosphorylceramide (IPC-C) in Saccharomyces cerevisiae requires Scs7p, a protein with both a cytochrome b5-like domain and a hydroxylase/desaturase domain. PMID:9559540
